Oxidoreductases; Acting on paired donors, with incorporation or reduction of molecular oxygen. The oxygen incorporated need not be derived from O2; With 2-oxoglutarate as one donor, and incorporation of one atom each of oxygen into both donors
Rhea reaction RHEA:77779

Enzyme classification: EC 1.14.11.84, Oxidoreductases; Acting on paired donors, with incorporation or reduction of molecular oxygen. The oxygen incorporated need not be derived from O2; With 2-oxoglutarate as one donor, and incorporation of one atom each of oxygen into both donors
Equation: 6-sulfo-D-quinovose + 2-oxoglutarate + O2 = 6-dehydro-D-glucose + sulfite + succinate + CO2 + H(+)
Left side:
- 6-sulfo-D-quinovose [6-sulfo-D-quinovose(1−)]: CHEBI:77132; formula C6H11O8S, charge -1; SMILES O=S(=O)([O-])C[C@H]1OC(O)[C@H](O)[C@@H](O)[C@@H]1O
- 2-oxoglutarate [2-oxoglutarate(2−)]: CHEBI:16810; formula C5H4O5, charge -2; SMILES O=C([O-])CCC(=O)C(=O)[O-]
- O2 [dioxygen]: CHEBI:15379; formula O2, charge 0; SMILES O=O
Right side:
- 6-dehydro-D-glucose: CHEBI:190013; formula C6H10O6, charge 0; SMILES O=C[C@H]1OC(O)[C@H](O)[C@@H](O)[C@@H]1O
- sulfite: CHEBI:17359; formula O3S, charge -2; SMILES O=S([O-])[O-]
- succinate [succinate(2−)]: CHEBI:30031; formula C4H4O4, charge -2; SMILES O=C([O-])CCC(=O)[O-]
- CO2 [carbon dioxide]: CHEBI:16526; formula CO2, charge 0; SMILES O=C=O
- H(+) [hydron]: CHEBI:15378; formula H, charge 1; SMILES [H+]
Reaction SMILES (left to right): O=S(=O)([O-])C[C@H]1OC(O)[C@H](O)[C@@H](O)[C@@H]1O.O=C([O-])CCC(=O)C(=O)[O-].O=O>>O=C[C@H]1OC(O)[C@H](O)[C@@H](O)[C@@H]1O.O=S([O-])[O-].O=C([O-])CCC(=O)[O-].O=C=O.[H+]
Status: approved, chemically balanced.

Literature: PMID:37731605
